INPP5B (Homo sapiens): relations recorded in HumanCyc
These relations were computed from reaction records, so a cited paper may support only one of the underlying steps.

INPP5B catalyses a step that precedes the step catalysed by PLCB1 [PMID 1718960]; PLCB3 [PMID 1644792, 1718960, 2167438, 7607669, 7612006, 7633416 and 21 more]; PLCB4 [PMID 1644792, 1718960, 2167438, 7607669, 7612006, 7633416 and 21 more]; PLCG1 [PMID 1644792, 1718960, 2167438, 7607669, 7612006, 7633416 and 21 more]; PLCH2 [PMID 1644792, 1718960, 2167438, 7607669, 7612006, 7633416 and 21 more].